OR10C1 (olfactory receptor, family 10, subfamily C, member 1)
Signalling relations curated in SPIKE. Organism: Homo sapiens.

Member of: Olfactory receptors-F10 (family)